Regulon: YbfI regulon
Species: Bacillus subtilis subsp. subtilis str. 168
Database: RegPrecise 3
Biological process: Drug resistance
Regulator family: AraC
Regulator locus tag: BSU02220
Regulog: YbfI - Bacillales
Regulator type: Transcription factor
Size: 2 genes in 1 operons
Method: comparative genomics reconstruction; positions are relative to the first gene's start codon

Regulated operons:
- ybfI-ybfH. Site: GCAACATCA-(1)-ACAAGAAAT at -75 (score 7.2). Genes: ybfI (BSU02220): Transcriptional regulator, AraC family; ybfH (BSU02210): Permease of the drug/metabolite transporter (DMT) superfamily.
